Ortholog: Rho guanine nucleotide exchange factor 25
KEGG ortholog K20690
Symbol: ARHGEF25

## Functional classification
- KEGG Orthology (KO) > Brite Hierarchies > Protein families: genetic information processing > Membrane trafficking
- Membrane trafficking > Others > Rho GTPase associated proteins > Rho guanine nucleotide exchange factors (GEFs)

## Genes in model organisms
- Homo sapiens (human): ARHGEF25
- Mus musculus (house mouse): Arhgef25
- Rattus norvegicus (rat): Arhgef25
- Danio rerio (zebrafish): arhgef25a, arhgef25b

## Cross-references
- GO: 0005085

## References
- Guo X et al. A Rac/Cdc42-specific exchange factor, GEFT, induces cell proliferation, transformation, and migration. J Biol Chem 278:13207-15 (2003) PMID:12547822
